Compound: Hexestrol monomethyl ether
KEGG compound C15454
Also called: (R*,S*)-4-[1-Ethyl-2-(4-methoxyphenyl)butyl]phenol

Properties:
* Formula: C19H24O2
* Exact mass: 284.1776
* Mol weight: 284.3927

Cross-references:
* PubChem: 17396451
* ChEBI: 79952
* NIKKAJI: J2.794.486H
